# IL-36 receptor-IL-36G complex

Organism: Homo sapiens
Source: CORUM
Cell line: HEK293T cells
Purification: anti tag coimmunoprecipitation
Reference: PMID 27307043

IL-1RRP2 (IL1RL2) can interact with IL-1RAcP (IL1RAP) in the absence of IL-36gamma. However, in the presence of IL-36gamma, interaction between IL-1RRP2 (IL1RL2) and IL-1RAcP (IL1RAP) is increased by 2.4-fold (PMID: 27307043).

Subunits (3):
- IL1RAP (interleukin 1 receptor accessory protein): Interleukin-1 receptor accessory protein
- IL36G (interleukin 36 gamma): Interleukin-36 gamma
- IL36R (interleukin 36 receptor): Interleukin-1 receptor-like 2

Synonyms: IL1RAP-IL1RL2-IL36G complex; IL-36gamma-IL-1RAcP-IL-1Rrp2 complex
Functions: immune response; cytokine-mediated signaling pathway; response to cytokine; regulation of inflammatory response; positive regulation of NF-kappaB transcription factor activity
Disease: The IL-36 induced signaling pathway has been implicated in inflammatory diseases (PMID: 33463541).
Drugs: Spesolimab (BI 655130; MAB92) is a humanized, recombinant IgG1 antibody which binds to interleukin-36 receptor (IL1RL2) to block IL-36 ligand (alpha (IL36A), beta (IL36B) and gamma (IL36G))-mediated signaling and inflammatory cytokine production in primary human keratinocytes and dermal fibroblasts. Spesolimab (BI 655130; MAB92) is highly specific towards human IL1RL2 and does not cross react to murine IL-36R (28726542; 35679693). IL1R1 is the direct target for anakinra, binding of anakinra to IL1RAP is only indirect.
